Ligand: denufosol
Type: synthetic organic

Targets:
P2Y2 receptor [P2RY2] (agonist, full agonist, family selective; pEC50 6.7; human; PMID 11206448, 12183642, 8825364)
P2Y4 receptor [P2RY4] (agonist, full agonist, family selective; pEC50 6.1; human; PMID 12183642)